# Autoinducer 2-binding protein LsrB (lsrB, b1516, UniProt P76142)

Organism: Escherichia coli K-12 MG1655
General function: periplasmic space
Specific function: Part of the ABC transporter complex LsrABCD involved in autoinducer 2 (AI-2) import. Binds AI-2 and delivers it to the LsrC and LsrD permeases (Probable).

## Reactions
(2R,4S)-2-methyl-2,3,3,4-tetrahydroxytetrahydrofuran + Phosphoribosyl-ATP + Water + (2R,4S)-2-Methyl-2,3,3,4-tetrahydroxytetrahydrofuran => (2R,4S)-2-methyl-2,3,3,4-tetrahydroxytetrahydrofuran + Adenosine diphosphate + Hydrogen ion + Pyrophosphate + ADP

## Metabolites
(2R,4S)-2-Methyl-2,3,3,4-tetrahydroxytetrahydrofuran; ADP; Hydrogen ion; Phosphoribosyl-ATP; Water

## Gene Ontology
Function: ATP-binding cassette (ABC) transporter complex; periplasmic space